Target: SOCS3
Organism: Homo sapiens
Identifier: O14543
Protein name: Suppressor of cytokine signaling 3

Regulation collected from pathway and interaction resources:
1. JAK2 (Tyrosine-protein kinase JAK2) acts on SOCS3 [BioGRID, HINT, HPRD, Lit-BM-17, NetPath, PhosphoPoint, PhosphoSite, REACH, Wang, iPTMnet, phosphoELM; PMID 19543316, 22342841, 29752723, 10421843, 24354892, 24438103, 9344848, 12783885, 15173187, 10882725, 11314018, 15514089, 10514492, 25682267]
2. JAK1 (Tyrosine-protein kinase JAK1) activates SOCS3 [HINT, HPRD, InnateDB, NetPath, PhosphoPoint, REACH, SPIKE, Wang; PMID 10373548, 10707961, 16459330, 10950967, 25682267]
3. EGFR (Epidermal growth factor receptor) acts on SOCS3 [CancerCellMap, HINT, HPRD, Lit-BM-17, NetPath, PhosphoPoint, SPIKE, Wang; PMID 12070153, 24658140, 25402006]
4. LCK (Tyrosine-protein kinase Lck) activates SOCS3 [PhosphoNetworks, PhosphoSite, Wang, iPTMnet, phosphoELM; PMID 12783885, 15173187, 16352613]
5. INSR (Insulin receptor) acts on SOCS3 [BioGRID, HINT, HPRD, PhosphoPoint; PMID 12560330, 11071852]
6. JAK3 (Tyrosine-protein kinase JAK3) activates SOCS3 [HPRD, InnateDB, PhosphoPoint, SPIKE, Wang; PMID 10373548, 15385932]
7. LEPR (Leptin receptor) inhibits SOCS3 [BioGRID, HPRD, Wang; PMID 11018044, 21239736]
8. CSF1R (Macrophage colony-stimulating factor 1 receptor) acts on SOCS3 [HPRD, PhosphoPoint; PMID 12133942]
9. CSNK1E (Casein kinase I isoform epsilon) acts on SOCS3 [HPRD, PhosphoPoint; PMID 15070676]
10. IGF1R (Insulin-like growth factor 1 receptor) acts on SOCS3 [HPRD, Lit-BM-17, PhosphoPoint; PMID 11071852]
11. IL2RB (Interleukin-2 receptor subunit beta) activates SOCS3 [HPRD, InnateDB, NetPath, SPIKE, Wang; PMID 10373548]
12. MYC (Myc proto-oncogene protein) inhibits SOCS3 [SPIKE; PMID 17093053]
13. RELA (Transcription factor p65) activates SOCS3 [BioGRID, Wang; PMID 30766526]
14. Signalling regulators without a cited paper, each activates SOCS3: ATF2, GH1, IL1A, IL2, IL2RA, IL2RG, MAPK11, MAPK14, NFKB1, OSM, PRL, STAT1, STAT2, STAT3, STAT4, STAT5A, STAT5B, STAT6 [Wang]
15. Signalling regulators without a cited paper, each inhibits SOCS3: PTPN6, SH2B3 [Wang]
16. STAT3 (Signal transducer and activator of transcription 3) induces transcription of SOCS3 [ARACNe-GTEx, DoRothEA-A, ENCODE-proximal, ExTRI, GEREDB, KEGG, NTNU.Curated, Pavlidis2021, RegNetwork, SIGNOR, TFactS, TRED, TRRUST, DoRothEA confidence A; PMID 10359822, 11159537, 11682619, 11788008, 12565872, 12639901, 14688368, 15184887, 16293640, 16300827, 16709613, 16718380, 16783372, 18237746, 18489773, 18571793, 19332118, 19535626, 19628067, 19759305, 19910459, 20032196, 20357037, 21098664, 21994466, 22179221, 22575502, 22739025, 22943202, 23027374, 23104276, 23303450, 23335796, 23439558, 23782265]
17. STAT1 (Signal transducer and activator of transcription 1-alpha/beta) induces transcription of SOCS3 [DoRothEA-A, ENCODE-proximal, ExTRI, KEGG, PAZAR, ReMap, RegNetwork, SIGNOR, TFactS, TRED, TRRUST, DoRothEA confidence A; PMID 10359822, 12639901, 14742442, 15339920, 17091494, 17558387, 19115200, 19122651, 19643666]
18. STAT5A (Signal transducer and activator of transcription 5A) induces transcription of SOCS3 [ExTRI, SIGNOR, TFactS; PMID 10359822, 11713228, 12198248, 12468433, 15778369, 17609438, 19115200, 21397011]
19. SP3 (Transcription factor Sp3) induces transcription of SOCS3 [ExTRI, GEREDB, TRRUST, DoRothEA confidence D; PMID 10570957, 15554904, 17636039, 22311708]
20. CEBPA (CCAAT/enhancer-binding protein alpha) induces transcription of SOCS3 [ExTRI, GEREDB, NTNU.Curated, PAZAR, TRRUST, DoRothEA confidence A; PMID 18212493, 19332118, 20351777]
21. NFKB1+RELA complex induces transcription of SOCS3 [ExTRI, NTNU.Curated, SIGNOR, TRRUST; PMID 23335796, 23386688, 19643666]
22. STAT5B (Signal transducer and activator of transcription 5B) induces transcription of SOCS3 [ExTRI, TFactS; PMID 10359822, 10821852, 16306356]
23. ESR1 (Estrogen receptor) induces transcription of SOCS3 [DoRothEA-A, ExTRI, HTRIdb, NTNU.Curated, PAZAR, RegNetwork, TRED, DoRothEA confidence A; PMID 16055089, 18414489]
24. FOS (Protein c-Fos) induces transcription of SOCS3 [ARACNe-GTEx, ExTRI, NTNU.Curated, PAZAR, DoRothEA confidence D; PMID 17609438, 18571793]
25. FOSB+JUN complex induces transcription of SOCS3 [ExTRI, NTNU.Curated; PMID 17609438, 18571793]
26. FOSB+JUNB complex induces transcription of SOCS3 [ExTRI, NTNU.Curated; PMID 17609438, 18571793]
27. FOSB+JUND complex induces transcription of SOCS3 [ExTRI, NTNU.Curated; PMID 17609438, 18571793]
28. FOSL1+JUN complex induces transcription of SOCS3 [ExTRI, NTNU.Curated; PMID 17609438, 18571793]
29. FOSL1+JUNB complex induces transcription of SOCS3 [ExTRI, NTNU.Curated; PMID 17609438, 18571793]
30. FOSL1+JUND complex induces transcription of SOCS3 [ExTRI, NTNU.Curated; PMID 17609438, 18571793]
31. FOSL2+JUN complex induces transcription of SOCS3 [ExTRI, NTNU.Curated; PMID 17609438, 18571793]
32. FOSL2+JUNB complex induces transcription of SOCS3 [ExTRI, NTNU.Curated; PMID 17609438, 18571793]
33. FOSL2+JUND complex induces transcription of SOCS3 [ExTRI, NTNU.Curated; PMID 17609438, 18571793]
34. FOS+JUN complex induces transcription of SOCS3 [ExTRI, NTNU.Curated; PMID 17609438, 18571793]
35. FOS+JUNB complex induces transcription of SOCS3 [ExTRI, NTNU.Curated; PMID 17609438, 18571793]
36. FOS+JUND complex induces transcription of SOCS3 [ExTRI, NTNU.Curated; PMID 17609438, 18571793]
37. JUN (Transcription factor Jun) induces transcription of SOCS3 [ExTRI, NTNU.Curated; PMID 17609438, 18571793]
38. JUN complex induces transcription of SOCS3 [ExTRI, NTNU.Curated; PMID 17609438, 18571793]
39. JUNB complex induces transcription of SOCS3 [ExTRI, NTNU.Curated; PMID 17609438, 18571793]
40. JUNB+JUND complex induces transcription of SOCS3 [ExTRI, NTNU.Curated; PMID 17609438, 18571793]
41. JUND complex induces transcription of SOCS3 [ExTRI, NTNU.Curated; PMID 17609438, 18571793]
42. JUN+JUNB complex induces transcription of SOCS3 [ExTRI, NTNU.Curated; PMID 17609438, 18571793]
43. JUN+JUND complex induces transcription of SOCS3 [ExTRI, NTNU.Curated; PMID 17609438, 18571793]
44. NFKB1 complex induces transcription of SOCS3 [ExTRI, NTNU.Curated, TRRUST; PMID 23335796, 23386688]
45. NFKB1+NFKB2 complex induces transcription of SOCS3 [ExTRI, NTNU.Curated, TRRUST; PMID 23335796, 23386688]
46. NFKB1+REL complex induces transcription of SOCS3 [ExTRI, NTNU.Curated, TRRUST; PMID 23335796, 23386688]
47. NFKB1+RELB complex induces transcription of SOCS3 [ExTRI, NTNU.Curated, TRRUST; PMID 23335796, 23386688]
48. NFKB2 complex induces transcription of SOCS3 [ExTRI, NTNU.Curated, TRRUST; PMID 23335796, 23386688]
49. NFKB2+REL complex induces transcription of SOCS3 [ExTRI, NTNU.Curated, TRRUST; PMID 23335796, 23386688]
50. NFKB2+RELA complex induces transcription of SOCS3 [ExTRI, NTNU.Curated, TRRUST; PMID 23335796, 23386688]
51. NFKB2+RELB complex induces transcription of SOCS3 [ExTRI, NTNU.Curated, TRRUST; PMID 23335796, 23386688]
52. REL complex induces transcription of SOCS3 [ExTRI, NTNU.Curated, TRRUST; PMID 23335796, 23386688]
53. RELA complex induces transcription of SOCS3 [ExTRI, NTNU.Curated, TRRUST; PMID 23335796, 23386688]
54. RELA (Transcription factor p65) induces transcription of SOCS3 [ExTRI, KEGG, NTNU.Curated, TRRUST, DoRothEA confidence A; PMID 23335796, 23386688]
55. RELA+RELB complex induces transcription of SOCS3 [ExTRI, NTNU.Curated, TRRUST; PMID 23335796, 23386688]
56. RELB complex induces transcription of SOCS3 [ExTRI, NTNU.Curated, TRRUST; PMID 23335796, 23386688]
57. REL+RELA complex induces transcription of SOCS3 [ExTRI, NTNU.Curated, TRRUST; PMID 23335796, 23386688]
58. REL+RELB complex induces transcription of SOCS3 [ExTRI, NTNU.Curated, TRRUST; PMID 23335796, 23386688]
59. FOXO3 (Forkhead box protein O3) induces transcription of SOCS3 [ExTRI, NTNU.Curated; PMID 17609438]
60. FOXP3 (Forkhead box protein P3) represses transcription of SOCS3 [ExTRI, GEREDB, NTNU.Curated; PMID 17632414]
61. NFKB1 (Nuclear factor NF-kappa-B p105 subunit) induces transcription of SOCS3 [KEGG, TRRUST, DoRothEA confidence A; PMID 23335796]
62. PPARG (Peroxisome proliferator-activated receptor gamma) induces transcription of SOCS3 [ExTRI, GEREDB, NTNU.Curated; PMID 18035585]
63. RUNX1 (Runt-related transcription factor 1) represses transcription of SOCS3 [ExTRI, Pavlidis2021; PMID 23034403]
64. SIN3A (Paired amphipathic helix protein Sin3a) represses transcription of SOCS3 [GOA; PMID 22783022]
65. SOX6 (Transcription factor SOX-6) induces transcription of SOCS3 [ExTRI, NTNU.Curated; PMID 21263153]
66. STAT4 (Signal transducer and activator of transcription 4) represses transcription of SOCS3 [KEGG, TRRUST, DoRothEA confidence A; PMID 14559241]
67. hsa-miR-19b-3p targets the mRNA of SOCS3 [miRTarBase; PMID 31667786, 36484970]
68. hsa-miR-203a-3p targets the mRNA of SOCS3 [miRTarBase, ncRDeathDB; PMID 17622355, 22207897]
69. hsa-let-7f-5p targets the mRNA of SOCS3 [miRTarBase; PMID 22894925]
70. hsa-miR-181a-5p targets the mRNA of SOCS3 [miRTarBase; PMID 34873301]
71. hsa-miR-185 targets the mRNA of SOCS3 [ncRDeathDB; PMID 25658748]
72. hsa-miR-185-3p targets the mRNA of SOCS3 [ncRDeathDB; PMID 25658748]
73. hsa-miR-19a targets the mRNA of SOCS3 [miRTarBase; PMID 23894411]
74. hsa-miR-221 targets the mRNA of SOCS3 [miRTarBase; PMID 25019494]
75. hsa-miR-30c targets the mRNA of SOCS3 [miRTarBase; PMID 26707189]
76. hsa-miR-30e-5p;hsa-miR-30e targets the mRNA of SOCS3 [miRTarBase; PMID 32688283]
77. hsa-miR-324-5p targets the mRNA of SOCS3 [miRTarBase; PMID 33191336]
78. hsa-miR-4449 targets the mRNA of SOCS3 [miRTarBase; PMID 33854373]
79. Phosphorylation at Tyr204 by JAK2 [KEA, PhosphoSite, REACH, phosphoELM; PMID 12783885, 25682267]; LCK [KEA, PhosphoNetworks, PhosphoSite, phosphoELM; PMID 12783885]
80. Phosphorylation at Tyr221 by JAK2 [KEA, PhosphoSite, REACH, phosphoELM; PMID 12783885, 15173187, 25682267]; LCK [KEA, PhosphoNetworks, PhosphoSite, phosphoELM; PMID 12783885, 15173187]
81. Binding partners, no direction known: CUL5 [HINT, InnateDB; PMID 15601820, 24438103]; ELOB [HINT, HPRD, InnateDB; PMID 15601820, 33961781, 10051596]; ELOC [HINT, HPRD, InnateDB; PMID 12783885, 15601820, 33961781, 10051596]; GAB2 [Cui2007, Wang]; KIAA1958 [HuRI, IntAct; PMID 25416956, 32296183]; MAP1S [Lit-BM-17, SPIKE; PMID 19027008]; PIN1 [HPRD, SPIKE; PMID 16169070, 16713569]; PTK2B [BioGRID, Lit-BM-17; PMID 18507841, 9344848]; RNF7 [HINT, InnateDB; PMID 15601820, 24438103]; SOCS2 [HPRD, InnateDB, NetPath, SPIKE, Wang; PMID 16199887]; YES1 [HuRI, IntAct; PMID 25416956, 32296183]

Intercellular roles and location: intracellular
SIGNOR pathways: IL6 Signaling; Leptin Signaling
NetPath pathways: Epidermal growth factor receptor (EGFR); Interleukin-2 (IL-2); Interleukin-3 (IL-3); Interleukin-4 (IL-4); Interleukin-6 (IL-6); Interleukin-9 (IL-9); Leptin; Oncostatin-M (OSM); Prolactin; Thyroid-stimulating hormone (TSH)
SignaLink pathways: JAK/STAT